BRCC3 Promotes Tumorigenesis of Bladder Cancer by Activating the NFKB Signaling Pathway Through Targeting TRAF2
BRCC3 Promotes Tumorigenesis of Bladder Cancer by Activating the NF-κB Signaling Pathway Through Targeting TRAF2. Huangheng Tao, et al. Front Cell Dev Biol. 2021;9:720349. PMC8481630, F7

Our study demonstrated that BRCC3 could promote BCa cells proliferation and migration both in vitro and in vivo. Furthermore, BRCC3 exerts its oncogenic role via binding to TRAF2, which in turn activates NF-κB signaling and inflammation in bladder cancer.

Text mining of the figure suggests these Homo sapiens genes: FADD, TRADD, TRAF2, BRCC3
Text mining of the figure suggests these Mus musculus genes: Fadd, Tradd, thf, Rip, Traf2, Brcc3
